Curated chemical-gene interactions, Comparative Toxicogenomics Database
Organism: Rattus norvegicus

Interactions in context:
- [Diethylnitrosamine co-treated with the compound co-treated with Diethylnitrosamine] results in increased expression of ABCC2 mRNA (PMID 18544905)
- [Diethylnitrosamine co-treated with the compound] results in decreased expression of ABCC2 mRNA (PMID 18544905)
- [Diethylnitrosamine co-treated with the compound] results in decreased expression of ABCC6 mRNA (PMID 18544905)
- [Diethylnitrosamine co-treated with the compound co-treated with Diethylnitrosamine] results in decreased expression of CALR mRNA (PMID 18544905)
- Ascorbic Acid inhibits the reaction [[the compound co-treated with Diethylnitrosamine] results in increased expression of CASP4 mRNA] (PMID 18544905)
- [the compound co-treated with Diethylnitrosamine] results in increased expression of CASP4 mRNA (PMID 18544905)
- [Ascorbic Acid co-treated with the compound co-treated with Diethylnitrosamine] results in decreased expression of CASP8 mRNA (PMID 18544905)
- [Diethylnitrosamine co-treated with the compound co-treated with Diethylnitrosamine] results in decreased expression of CAT mRNA (PMID 18544905)
- [Diethylnitrosamine co-treated with the compound] results in decreased expression of CCND1 mRNA (PMID 18544905)
- [Ascorbic Acid co-treated with the compound co-treated with Diethylnitrosamine] results in increased expression of CCNG1 mRNA (PMID 18544905)
- [Diethylnitrosamine co-treated with the compound] results in increased expression of CDKN1A mRNA (PMID 18544905)
- [Ascorbic Acid co-treated with the compound co-treated with Diethylnitrosamine] results in decreased expression of CDKN1B mRNA (PMID 18544905)
- [Diethylnitrosamine co-treated with the compound co-treated with Diethylnitrosamine] results in decreased expression of CDKN1B mRNA (PMID 18544905)
- [Diethylnitrosamine co-treated with the compound] results in increased expression of CES1 mRNA (PMID 18544905)
- Ascorbic Acid inhibits the reaction [[the compound co-treated with Diethylnitrosamine] results in increased expression of CHEK2 mRNA] (PMID 18544905)
- [the compound co-treated with Diethylnitrosamine] results in increased expression of CHEK2 mRNA (PMID 18544905)
- [Diethylnitrosamine co-treated with the compound co-treated with Diethylnitrosamine] results in decreased expression of CLU mRNA (PMID 18544905)
- [Diethylnitrosamine co-treated with the compound co-treated with Diethylnitrosamine] results in decreased expression of COMT mRNA (PMID 18544905)
- [Diethylnitrosamine co-treated with the compound co-treated with Diethylnitrosamine] results in decreased expression of CYB5R3 mRNA (PMID 18544905)
- [Diethylnitrosamine co-treated with the compound] results in increased expression of CYB5R3 mRNA (PMID 18544905)
- [Diethylnitrosamine co-treated with the compound co-treated with Diethylnitrosamine] results in decreased expression of CYP2B15 mRNA (PMID 18544905)
- [Diethylnitrosamine co-treated with the compound] results in increased expression of CYP2B15 mRNA (PMID 18544905)
- [Diethylnitrosamine co-treated with the compound co-treated with Diethylnitrosamine] results in decreased expression of CYP2C mRNA (PMID 18544905)
- [Diethylnitrosamine co-treated with the compound co-treated with Diethylnitrosamine] results in decreased expression of CYP2C13 mRNA (PMID 18544905)
- [Diethylnitrosamine co-treated with the compound co-treated with Diethylnitrosamine] results in decreased expression of CYP2C7 mRNA (PMID 18544905)
- [Diethylnitrosamine co-treated with the compound co-treated with Diethylnitrosamine] results in decreased expression of CYP2C70 mRNA (PMID 18544905)
- [Diethylnitrosamine co-treated with the compound co-treated with Diethylnitrosamine] results in decreased expression of CYP2D13 mRNA (PMID 18544905)
- [Diethylnitrosamine co-treated with the compound co-treated with Diethylnitrosamine] results in decreased expression of CYP2D22 mRNA (PMID 18544905)
- [Diethylnitrosamine co-treated with the compound] results in increased expression of CYP2D22 mRNA (PMID 18544905)
- [Diethylnitrosamine co-treated with the compound co-treated with Diethylnitrosamine] results in decreased expression of CYP2E1 mRNA (PMID 18544905)
- [Diethylnitrosamine co-treated with the compound co-treated with Diethylnitrosamine] results in decreased expression of CYP2F2 mRNA (PMID 18544905)
- [Diethylnitrosamine co-treated with the compound] results in increased expression of CYP2F2 mRNA (PMID 18544905)
- [Diethylnitrosamine co-treated with the compound co-treated with Diethylnitrosamine] results in decreased expression of CYP4A22 mRNA (PMID 18544905)
- [Diethylnitrosamine co-treated with the compound] results in increased expression of CYP4A22 mRNA (PMID 18544905)
- [Diethylnitrosamine co-treated with the compound co-treated with Diethylnitrosamine] results in decreased expression of CYP4B1 mRNA (PMID 18544905)
- [Diethylnitrosamine co-treated with the compound co-treated with Diethylnitrosamine] results in decreased expression of CYP4F2 mRNA (PMID 18544905)
- [Diethylnitrosamine co-treated with the compound co-treated with Diethylnitrosamine] results in decreased expression of CYP8B1 mRNA (PMID 18544905)
- [Ascorbic Acid co-treated with the compound co-treated with Diethylnitrosamine] results in decreased expression of DDIT3 mRNA (PMID 18544905)
- [Diethylnitrosamine co-treated with the compound co-treated with Diethylnitrosamine] results in decreased expression of DNAJA1 mRNA (PMID 18544905)
- [Diethylnitrosamine co-treated with the compound co-treated with Diethylnitrosamine] results in decreased expression of DNAJA2 mRNA (PMID 18544905)
- [Diethylnitrosamine co-treated with the compound] results in increased expression of DNAJA2 mRNA (PMID 18544905)
- [Diethylnitrosamine co-treated with the compound] results in increased expression of DPYD mRNA (PMID 18544905)
- [Diethylnitrosamine co-treated with the compound co-treated with Diethylnitrosamine] results in increased expression of EGR1 mRNA (PMID 18544905)
- [Diethylnitrosamine co-treated with the compound co-treated with Diethylnitrosamine] results in decreased expression of EPHX1 mRNA (PMID 18544905)
- [Diethylnitrosamine co-treated with the compound] results in increased expression of EPHX1 mRNA (PMID 18544905)
- [Diethylnitrosamine co-treated with the compound co-treated with Diethylnitrosamine] results in decreased expression of EPHX2 mRNA (PMID 18544905)
- [Diethylnitrosamine co-treated with the compound] results in increased expression of EPHX2 mRNA (PMID 18544905)
- [Diethylnitrosamine co-treated with the compound co-treated with Diethylnitrosamine] results in decreased expression of ERCC3 mRNA (PMID 18544905)
- [Diethylnitrosamine co-treated with the compound co-treated with Diethylnitrosamine] results in decreased expression of FMO1 mRNA (PMID 18544905)
- [Diethylnitrosamine co-treated with the compound] results in increased expression of FMO1 mRNA (PMID 18544905)
- [Ascorbic Acid co-treated with the compound co-treated with Diethylnitrosamine] results in decreased expression of GADD45B mRNA (PMID 18544905)
- [Diethylnitrosamine co-treated with the compound co-treated with Diethylnitrosamine] results in decreased expression of GPX1 mRNA (PMID 18544905)
- [Diethylnitrosamine co-treated with the compound] results in increased expression of GPX1 mRNA (PMID 18544905)
- [Diethylnitrosamine co-treated with the compound co-treated with Diethylnitrosamine] results in decreased expression of GSTA2 mRNA (PMID 18544905)
- [Diethylnitrosamine co-treated with the compound] results in increased expression of GSTA2 mRNA (PMID 18544905)
- [Diethylnitrosamine co-treated with the compound co-treated with Diethylnitrosamine] results in decreased expression of GSTA3 mRNA (PMID 18544905)
- [Diethylnitrosamine co-treated with the compound] results in increased expression of GSTA3 mRNA (PMID 18544905)
- [Diethylnitrosamine co-treated with the compound] results in increased expression of GSTA4 mRNA (PMID 18544905)
- [Diethylnitrosamine co-treated with the compound co-treated with Diethylnitrosamine] results in decreased expression of GSTM1 mRNA (PMID 18544905)
- [Diethylnitrosamine co-treated with the compound] results in increased expression of GSTM1 mRNA (PMID 18544905)
- [Diethylnitrosamine co-treated with the compound co-treated with Diethylnitrosamine] results in decreased expression of GSTM2 mRNA (PMID 18544905)
- [Diethylnitrosamine co-treated with the compound] results in increased expression of GSTM2 mRNA (PMID 18544905)
- [Diethylnitrosamine co-treated with the compound co-treated with Diethylnitrosamine] results in decreased expression of GSTM3 mRNA (PMID 18544905)
- [Diethylnitrosamine co-treated with the compound] results in increased expression of GSTM3 mRNA (PMID 18544905)
- [Diethylnitrosamine co-treated with the compound co-treated with Diethylnitrosamine] results in decreased expression of HMOX2 mRNA (PMID 18544905)
- [Diethylnitrosamine co-treated with the compound co-treated with Diethylnitrosamine] results in decreased expression of HSP90AA1 mRNA (PMID 18544905)
- [Diethylnitrosamine co-treated with the compound co-treated with Diethylnitrosamine] results in decreased expression of HSP90AB1 mRNA (PMID 18544905)
- [Diethylnitrosamine co-treated with the compound] results in increased expression of HSP90AB1 mRNA (PMID 18544905)
- [Diethylnitrosamine co-treated with the compound co-treated with Diethylnitrosamine] results in decreased expression of HSPA1A mRNA (PMID 18544905)
- [Diethylnitrosamine co-treated with the compound] results in increased expression of HSPA1A mRNA (PMID 18544905)
- [Diethylnitrosamine co-treated with the compound co-treated with Diethylnitrosamine] results in decreased expression of HSPA5 mRNA (PMID 18544905)
- [Diethylnitrosamine co-treated with the compound co-treated with Diethylnitrosamine] results in decreased expression of HSPB1 mRNA (PMID 18544905)
- [Diethylnitrosamine co-treated with the compound co-treated with Diethylnitrosamine] results in decreased expression of HSPD1 mRNA (PMID 18544905)
- [Diethylnitrosamine co-treated with the compound co-treated with Diethylnitrosamine] results in decreased expression of HSPE1 mRNA (PMID 18544905)
- [Diethylnitrosamine co-treated with the compound co-treated with Diethylnitrosamine] results in decreased expression of HYOU1 mRNA (PMID 18544905)
- [Diethylnitrosamine co-treated with the compound co-treated with Diethylnitrosamine] results in decreased expression of IGF2R mRNA (PMID 18544905)
- [Diethylnitrosamine co-treated with the compound] results in decreased expression of IL1A mRNA (PMID 18544905)
- [Diethylnitrosamine co-treated with the compound] results in decreased expression of IL1B mRNA (PMID 18544905)
- [Diethylnitrosamine co-treated with the compound co-treated with Diethylnitrosamine] results in decreased expression of MAOA mRNA (PMID 18544905)
- [Diethylnitrosamine co-treated with the compound co-treated with Diethylnitrosamine] results in decreased expression of MAOB mRNA (PMID 18544905)
- [Diethylnitrosamine co-treated with the compound] results in increased expression of MAOB mRNA (PMID 18544905)
- [Diethylnitrosamine co-treated with the compound co-treated with Diethylnitrosamine] results in decreased expression of MDM2 mRNA (PMID 18544905)
- Ascorbic Acid inhibits the reaction [[the compound co-treated with Diethylnitrosamine] results in increased expression of MGMT mRNA] (PMID 18544905)
- [the compound co-treated with Diethylnitrosamine] results in increased expression of MGMT mRNA (PMID 18544905)
- [Diethylnitrosamine co-treated with the compound co-treated with Diethylnitrosamine] results in decreased expression of MGST1 mRNA (PMID 18544905)
- [Diethylnitrosamine co-treated with the compound] results in increased expression of MGST1 mRNA (PMID 18544905)
- [Diethylnitrosamine co-treated with the compound co-treated with Diethylnitrosamine] results in decreased expression of MIF mRNA (PMID 18544905)
- [Diethylnitrosamine co-treated with the compound] results in increased expression of MIF mRNA (PMID 18544905)
- [Diethylnitrosamine co-treated with the compound co-treated with Diethylnitrosamine] results in decreased expression of MVP mRNA (PMID 18544905)
- [Diethylnitrosamine co-treated with the compound co-treated with Diethylnitrosamine] results in decreased expression of NFKBIA mRNA (PMID 18544905)
- [Diethylnitrosamine co-treated with the compound] results in increased expression of NFKBIA mRNA (PMID 18544905)
- [Diethylnitrosamine co-treated with the compound co-treated with Diethylnitrosamine] results in decreased expression of NR1I2 mRNA (PMID 18544905)
- [Diethylnitrosamine co-treated with the compound co-treated with Diethylnitrosamine] results in decreased expression of NR1I3 mRNA (PMID 18544905)
- [Diethylnitrosamine co-treated with the compound] results in increased expression of NR1I3 mRNA (PMID 18544905)
- [Ascorbic Acid co-treated with the compound co-treated with Diethylnitrosamine] results in increased expression of PCNA protein (PMID 18544905)
- [Diethylnitrosamine co-treated with the compound co-treated with Diethylnitrosamine] results in decreased expression of PDIA3 mRNA (PMID 18544905)
- [Diethylnitrosamine co-treated with the compound co-treated with Diethylnitrosamine] results in decreased expression of PON3 mRNA (PMID 18544905)
- [Diethylnitrosamine co-treated with the compound] results in increased expression of PON3 mRNA (PMID 18544905)
- [Diethylnitrosamine co-treated with the compound co-treated with Diethylnitrosamine] results in decreased expression of POR mRNA (PMID 18544905)
- [Diethylnitrosamine co-treated with the compound] results in increased expression of POR mRNA (PMID 18544905)
- [Ascorbic Acid co-treated with the compound co-treated with Diethylnitrosamine] results in decreased expression of PRDX1 mRNA (PMID 18544905)
- [Diethylnitrosamine co-treated with the compound co-treated with Diethylnitrosamine] results in decreased expression of PRDX2 mRNA (PMID 18544905)
- [Diethylnitrosamine co-treated with the compound co-treated with Diethylnitrosamine] results in decreased expression of RAD23A mRNA (PMID 18544905)
- [Diethylnitrosamine co-treated with the compound co-treated with Diethylnitrosamine] results in decreased expression of RARA mRNA (PMID 18544905)
- [Diethylnitrosamine co-treated with the compound co-treated with Diethylnitrosamine] results in decreased expression of RARB mRNA (PMID 18544905)
- [Diethylnitrosamine co-treated with the compound] results in increased expression of RARB mRNA (PMID 18544905)
- [Diethylnitrosamine co-treated with the compound co-treated with Diethylnitrosamine] results in decreased expression of SOD1 mRNA (PMID 18544905)
- [Diethylnitrosamine co-treated with the compound co-treated with Diethylnitrosamine] results in decreased expression of SOD2 mRNA (PMID 18544905)
- [Diethylnitrosamine co-treated with the compound co-treated with Diethylnitrosamine] results in decreased expression of ST13 mRNA (PMID 18544905)
- [Diethylnitrosamine co-treated with the compound co-treated with Diethylnitrosamine] results in decreased expression of SULT1A1 mRNA (PMID 18544905)
- [Diethylnitrosamine co-treated with the compound] results in increased expression of SULT1A1 mRNA (PMID 18544905)
- [Diethylnitrosamine co-treated with the compound co-treated with Diethylnitrosamine] results in decreased expression of SULT1B1 mRNA (PMID 18544905)
- [Diethylnitrosamine co-treated with the compound] results in increased expression of SULT1B1 mRNA (PMID 18544905)
- [Diethylnitrosamine co-treated with the compound co-treated with Diethylnitrosamine] results in decreased expression of SULT1C1 mRNA (PMID 18544905)
- [Diethylnitrosamine co-treated with the compound co-treated with Diethylnitrosamine] results in decreased expression of SULT1C2 mRNA (PMID 18544905)
- [Diethylnitrosamine co-treated with the compound co-treated with Diethylnitrosamine] results in decreased expression of SULT1E1 mRNA (PMID 18544905)
- [Diethylnitrosamine co-treated with the compound co-treated with Diethylnitrosamine] results in decreased expression of SULT4A1 mRNA (PMID 18544905)
- [Diethylnitrosamine co-treated with the compound] results in decreased expression of SULT4A1 mRNA (PMID 18544905)
- [Diethylnitrosamine co-treated with the compound] results in decreased expression of TBXAS1 mRNA (PMID 18544905)
- [Ascorbic Acid co-treated with the compound co-treated with Diethylnitrosamine] results in decreased expression of TGFB1 mRNA (PMID 18544905)
- [Diethylnitrosamine co-treated with the compound co-treated with Diethylnitrosamine] results in decreased expression of TNF mRNA (PMID 18544905)
- [Diethylnitrosamine co-treated with the compound co-treated with Diethylnitrosamine] results in decreased expression of TNFSF10 mRNA (PMID 18544905)
- [Diethylnitrosamine co-treated with the compound co-treated with Diethylnitrosamine] results in decreased expression of TP53 mRNA (PMID 18544905)
- [Diethylnitrosamine co-treated with the compound co-treated with Diethylnitrosamine] results in decreased expression of TRADD mRNA (PMID 18544905)
- [Diethylnitrosamine co-treated with the compound] results in decreased expression of TRADD mRNA (PMID 18544905)
- [Diethylnitrosamine co-treated with the compound co-treated with Diethylnitrosamine] results in decreased expression of UGT1A6 mRNA (PMID 18544905)

Compound: kojic acid (MeSH C011890)
